L21_leader regulon
Paenibacillus sp. JDR-2, RegPrecise 3

Biological process: Ribosome biogenesis
Regulator family: RF00559
Regulog: L21_leader - Bacillales
Regulator type: RNA regulatory element
Size: 3 genes in 1 operons
Method: comparative genomics reconstruction; positions are relative to the first gene's start codon

Regulated operons:
Operon rplU-ysxB-rpmA
  Element: GGACATGCATGAACC... at -97 (score 33.8)
  rplU (Pjdr2_4413): LSU ribosomal protein L21p
  ysxB (Pjdr2_4412): FIG139598: Potential ribosomal protein
  rpmA (Pjdr2_4411): LSU ribosomal protein L27p
